A KEGG ortholog group

[Diseases]
- Familial adult myoclonic epilepsy (H02213)
- Global developmental delay with speech and behavioral abnormalities (H02784)

[Functional classification]
- KEGG Orthology (KO) > Brite Hierarchies > Protein families: genetic information processing > Messenger RNA biogenesis
- KEGG Orthology (KO) > Brite Hierarchies > Protein families: genetic information processing > Chromosome and associated proteins
- Messenger RNA biogenesis > Eukaryotic type > mRNA surveillance and transport factors > mRNA cycle factors > P-body specific factors
- Chromosome and associated proteins > Eukaryotic type > Gene silencing > piRNA pathway

This ortholog is trinucleotide repeat-containing gene 6 protein.
KEGG ortholog K18412
Symbol: TNRC6, GW182

[Genes in model organisms]
- Homo sapiens (human): TNRC6B, TNRC6A, TNRC6C
- Mus musculus (house mouse): Tnrc6b, Tnrc6c, Tnrc6a
- Drosophila melanogaster (fruit fly): gw
- Rattus norvegicus (rat): Tnrc6b, Tnrc6c, Tnrc6a
- Danio rerio (zebrafish): tnrc6c2, tnrc6bb.2, tnrc6ba, tnrc6c1, tnrc6bb.1

[References]
- Li S et al. Identification of GW182 and its novel isoform TNGW1 as translational repressors in Ago2-mediated silencing. J Cell Sci 121:4134-44 (2008) doi:10.1242/jcs.036905
- Liu J et al. A role for the P-body component GW182 in microRNA function. Nat Cell Biol 7:1261-6 (2005) doi:10.1038/ncb1333
